MNXR175317: aryl-alcohol:oxygen oxidoreductase

Reaction: an aromatic aldehyde (MNXM5058) + H2O2 (MNXM732620) = Aromatic-Primary-Alcohols (MNXM730358) + O2 (MNXM735438)
Not balanced or not checked.
Compounds:
- an aromatic aldehyde (MNXM5058; chebi:33855), CHO*, charge 0, SMILES [*]C=O
- H2O2 (MNXM732620; chebi:16240), H2O2, charge 0, SMILES [H]OO[H]
- Aromatic-Primary-Alcohols (MNXM730358; seedM:cpd22395), CH3O*, charge 0, SMILES [*]C([H])([H])O[H]
- O2 (MNXM735438; chebi:15379), O2, charge 0, SMILES O=O
EC numbers: 1.1.3.7 (aryl-alcohol oxidase)

The same reaction in each source database:
- ModelSEED rxn19187 (aryl-alcohol:oxygen oxidoreductase; ARYL-ALCOHOL-OXIDASE-RXN.c; arom. alcohol oxidase; aryl alcohol oxidase; aryl-alcohol oxidase; veratryl alcohol oxidase): O2 + Aromatic-Primary-Alcohols = H2O2 + Aryl-Aldehyde
